PRR14 (proline rich 14)
Signalling relations curated in SPIKE. Organism: Homo sapiens.

Interacts with: CBX5 (Y2H) [PMID 16189514, 17145710]